Organism: Acinetobacter baylyi (strain ATCC 33305 / BD413 / ADP1)

Sub-pathway: dimethylallyl diphosphate from (2E)-4-hydroxy-3-methylbutenyl diphosphate
Step 1 of 1: 4-hydroxy-3-methylbut-2-enyl diphosphate reductase, gene ispH (ACIAD3322), UniProt Q9RBJ0, EC 1.17.7.4
  isopentenyl diphosphate + 2 oxidized [2Fe-2S]-[ferredoxin] + H2O = (2E)-4-hydroxy-3-methylbut-2-enyl diphosphate + 2 reduced [2Fe-2S]-[ferredoxin] + 2 H(+) [RHEA:24488]
  dimethylallyl diphosphate + 2 oxidized [2Fe-2S]-[ferredoxin] + H2O = (2E)-4-hydroxy-3-methylbut-2-enyl diphosphate + 2 reduced [2Fe-2S]-[ferredoxin] + 2 H(+) [RHEA:24825]
  Cofactors: [4Fe-4S] cluster
  Evidence for the pathway: by sequence model

Pathway: dimethylallyl diphosphate biosynthesis (isoprenoid biosynthesis) in Acinetobacter baylyi (strain ATCC 33305 / BD413 / ADP1).
